SynGO synapse annotation of Dnm2
GO-CAM causal activity model. Organism: Rattus norvegicus.
Rationale: Fig.1: "Dynamin isoform-specific association with Shank/ProSAP proteins and mapping of the binding sites via the yeast two-hybrid assay" Fig.2: "Co-immunoprecipitation of dynamin and Shank in COS7 cells" - "...t dynamin-2 co-immunoprecipitates Shank2 more efficiently than does dynamin-1. Both dynamin isoforms co-immunoprecipitated Myc-tagged Shank1 (Fig. 2b), and, again, overexpressed dynamin-2 performed better than dynamin-1." Fig.3: "Dynamin-2 interacts directly with the Shank/ProSAP family members" - "To ascertain whether the interaction between dynamin-2 and the Shank family is, indeed, direct, a GST fusion protein containing the region of Shank2 corresponding to the initially identified prey fragment was tested for its ability to bind purified dynamin-2. Clear binding by the GST-Shank2 fusion protein, but not by GST alone, was observed (Fig. 3a)." Fig.4: "Immunofluorescence microscopy of dynamin isoforms in hippocampal neurons" - "Immunofluorescence microscopy of cultured hippocampal neurons revealed punctate staining along dendrites with both the dynamin-2 and dynamin-1b carboxyl-terminal isoform-specific antibodies (Fig. 4). The dynamin-2 staining exhibited clear co-localization with the synaptic marker synaptophysin (Fig. 4)." Fig.5: "Specific association of dynamin-2 with postsynaptic densities" - "Both dynamin-1 and -2 isoforms were found in the synaptosomal fraction. However, dynamin-2 was clearly found in the purified PSD fraction, whereas dynamin-1 was present at low to undetectable amounts (Fig. 5)." Fig.6: "Co-expression of PSD proteins" - "However, triple expression of dynamin-2 with both GKAP1a/SAPAP and Shank1a/ProSAP2 resulted in significant co-localization of the three proteins into clusters that were reminiscent of those formed by overexpressing PSD95 and Shaker K+ channels in COS cells (Fig. 6 and Ref. 53).". Experimental description: - "Subcellular Fractionation of Rat Brain Tissue" - "Rat hippocampal neuronal cultures were prepared from 18-19-day-old rat embryos..." - Species of overexpressed protein is not stated in the paper.

Annotated activities:
1. activity of Dnm2 [PMID 11583995]
   occurs in: postsynaptic density, intracellular component (part of glutamatergic synapse (part of hippocampal formation)) [PMID 11583995]

Gene products: Dnm2